Caption: Biosynthetic pathway of α-solanine and α-chaconine in potatoes
Paper: Biodegradation of α-solanine and α-chaconine: Insights into microbial detoxification and enzymatic deglycosylation pathways. Zeou Wei, et al. Food Chem X. 2025 Oct;31(NA). PMC12640052, F1
Pathway figure: Biodegradation of Alpha-solanine and Alpha-chaconine: Insights into microbial detoxification and enzymatic deglycosylation pathways
